EC 4.1.1.5: acetolactate decarboxylase (BRENDA) (part 1 of 2)
Reaction: (2S)-2-hydroxy-2-methyl-3-oxobutanoate = (3R)-3-hydroxybutan-2-one + CO2
Class: Lyases > Carbon-carbon lyases > Carboxy-lyases
Synonyms: ADC, alpha-Acetolactate decarboxylase, Decarboxylase, acetolactate, ALDC, ALD, BudA1, aldB, AlsD
BRENDA pathways: acetoin degradation
KEGG pathways: Biosynthesis of secondary metabolites; Butanoate metabolism; C5-Branched dibasic acid metabolism
MetaCyc pathways: pyruvate fermentation to (R)-acetoin II

Protein in Brevibacillus brevis: studied in [Rostgaard Jensen 1987, Crout 1990, Pedersen 1995, Zhao 2016]; ATCC 8185 [Godtfredsen 1983]; strain ATCC 11031 [Najmudin 2003]; aldB (P23616) [Marlow 2013, Zhuang 2016]
Reaction and mechanism in Brevibacillus brevis: (2S)-2-hydroxy-2-methyl-3-oxobutanoate = (3R)-3-hydroxybutan-2-one + CO2 (mechanism) [Najmudin 2003]; (2S)-2-hydroxy-2-methyl-3-oxobutanoate = (3R)-3-hydroxybutan-2-one + CO2 (catalytic decarboxylation mechanism, overview) [Marlow 2013]
Natural substrates and products in Brevibacillus brevis: (2S)-2-hydroxy-2-methyl-3-oxobutanoate -> (3R)-3-hydroxybutan-2-one + CO2 (acetolactate decarboxylase catalyzes the conversion of both enantiomers of acetolactate to the (R)-enantiomer of acetoin, via a mechanism that involves a prior rearrangement of the non-natural (R)-enantiomer substrate to the natural (S)-enantiomer) [Marlow 2013]; (2S)-2-hydroxy-2-methyl-3-oxobutanoate -> (3R)-3-hydroxybutan-2-one + CO2 [Zhao 2016]; (2S)-2-hydroxy-2-methyl-3-oxobutanoate => (3R)-3-hydroxybutan-2-one + CO2 [Zhuang 2016]
Substrates and products in Brevibacillus brevis: 2-Hydroxy-2-methyl-3-oxobutanoate -> (R)-3-Hydroxybutan-2-one + CO2 [Rostgaard Jensen 1987, Godtfredsen 1983, Crout 1990]; evidence for the putative carboxylate migration during decarboxylation of (R)-isomers of 2-hydroxy-2-methyl-3-oxobutanoate and analogues [Crout 1990]; (R)-2-hydroxy-2-methyl-3-oxobutanoate -> (R)-acetoin + CO2 (decarboxylates both enantiomers of acetolactate to form (R)-acetoin, decarboxylation at a lower rate than of the (S)-enantiomer, mechanism) [Najmudin 2003]; (S)-2-hydroxy-2-ethyl-3-oxobutanoate -> (R)-3-hydroxypentan-2-one + CO2 [Najmudin 2003]; (S)-2-hydroxy-2-methyl-3-oxobutanoate -> (R)-acetoin + CO2 (decarboxylates both enantiomers of acetolactate to form (R)-acetoin, (S)-enantiomer is the normal substrate, mechanism) [Najmudin 2003]; alpha-acetolactate + CO2 -> acetoin [Pedersen 1995]; (2R,3R)-[(2R)-3-hydroxy-2-(hydroxy-kappaO)-2-methylbutanoic acid-kappaO]zinc(2+) -> ? (transition state analogue acts as substrate and competitive inhibitor) [Marlow 2013]; (2R,3S)-[(2R)-3-hydroxy-2-(hydroxy-kappaO)-2-methylbutanoic acid-kappaO]zinc(2+) -> ? (transition state analogue acts as substrate and mixed-type inhibitor) [Marlow 2013]; (2S,3R)-[(2S)-3-hydroxy-2-(hydroxy-kappaO)-2-methylbutanoic acid-kappaO]zinc(2+) -> ? (transition state analogue acts as substrate and competitive inhibitor) [Marlow 2013]; (2S,3S)-[(2R)-3-hydroxy-2-(hydroxy-kappaO)-2-methylbutanoic acid-kappaO]zinc(2+) -> ? (transition state analogue acts as substrate and competitive inhibitor) [Marlow 2013]; (2S,3S)-[(2S)-3-hydroxy-2-(hydroxy-kappaO)-2-methylbutanoic acid-kappaO]zinc(2+) -> ? (transition state analogue acts as substrate and competitive inhibitor) [Marlow 2013]; the enzyme appears to catalyze both the stereoselective decarboxylation/protonation and the rearrangement reaction of the non-natural substrate. The enzyme isomerizes (S)-2-acetohydroxybutyrate to (R)-3-hydroxypentan-2-one and (S)-2-hydroxy-2-methyl-3-oxopentanoate to (R)-2-hydroxypentan-3-one [Marlow 2013]; (2R)-2-hydroxy-2-methyl-3-oxobutanoate -> (3R)-3-hydroxybutan-2-one + CO2 [Zhao 2016]; (2R)-2-hydroxy-2-methyl-3-oxobutanoate => (3R)-3-hydroxybutan-2-one + CO2 [Zhuang 2016]
Metals and ions in Brevibacillus brevis: Zn2+ (ALDC is a metalloprotein with a two domain alpha/beta tertiary structure. Three highly conserved histidines 194, 196, and 207 coordinate a Zn2+ ion, together with a conserved glutamate 253 from the C-terminal tail) [Marlow 2013]; Zn2+ (contains zinc) [Zhuang 2016]
Inhibitors (-) in Brevibacillus brevis: (2R,3R)-[(2R)-3-hydroxy-2-(hydroxy-kappaO)-2-methylbutanoic acid-kappaO]zinc(2+) (competitive inhibition of the transition state analogue) [Marlow 2013]; (2R,3S)-[(2R)-3-hydroxy-2-(hydroxy-kappaO)-2-methylbutanoic acid-kappaO]zinc(2+) (mixed inhibition of the transition state analogue) [Marlow 2013]; (2S,3R)-[(2S)-3-hydroxy-2-(hydroxy-kappaO)-2-methylbutanoic acid-kappaO]zinc(2+) (competitive inhibition of the transition state analogue) [Marlow 2013]; (2S,3S)-[(2S)-3-hydroxy-2-(hydroxy-kappaO)-2-methylbutanoic acid-kappaO]zinc(2+) (competitive inhibition of the transition state analogue) [Marlow 2013]; transition state analogues bound in the active site, structures, overview [Marlow 2013]
Ki in Brevibacillus brevis: 0.46 mM for (2S,3S)-[(2S)-3-hydroxy-2-(hydroxy-kappaO)-2-methylbutanoic acid-kappaO]zinc(2+) (pH 6.0, temperature not specified in the publication) [Marlow 2013]; 0.76 mM for (2R,3R)-[(2R)-3-hydroxy-2-(hydroxy-kappaO)-2-methylbutanoic acid-kappaO]zinc(2+) (pH 6.0, temperature not specified in the publication) [Marlow 2013]; 1.72 mM for (2S,3R)-[(2S)-3-hydroxy-2-(hydroxy-kappaO)-2-methylbutanoic acid-kappaO]zinc(2+) (pH 6.0, temperature not specified in the publication) [Marlow 2013]; 7.68 mM for (2R,3S)-[(2R)-3-hydroxy-2-(hydroxy-kappaO)-2-methylbutanoic acid-kappaO]zinc(2+) (pH 6.0, temperature not specified in the publication) [Marlow 2013]
KM in Brevibacillus brevis: 0.06 mM for 2-Hydroxy-2-methyl-3-oxobutanoate [Rostgaard Jensen 1987]; 0.49 mM for (2S,3S)-[(2R)-3-hydroxy-2-(hydroxy-kappaO)-2-methylbutanoic acid-kappaO]zinc(2+) (pH 6.0, temperature not specified in the publication) [Marlow 2013]; 0.55 mM for (2R,3R)-[(2R)-3-hydroxy-2-(hydroxy-kappaO)-2-methylbutanoic acid-kappaO]zinc(2+) (pH 6.0, temperature not specified in the publication) [Marlow 2013]; 0.56 mM for (2S,3R)-[(2S)-3-hydroxy-2-(hydroxy-kappaO)-2-methylbutanoic acid-kappaO]zinc(2+) (pH 6.0, temperature not specified in the publication) [Marlow 2013]; 0.78 mM for (2R,3S)-[(2R)-3-hydroxy-2-(hydroxy-kappaO)-2-methylbutanoic acid-kappaO]zinc(2+) (pH 6.0, temperature not specified in the publication) [Marlow 2013]
Function in Brevibacillus brevis: ALDC does not contain a basic lysine residue capable of forming an imine intermediate prior to decarboxylation [Marlow 2013]
Subunits in Brevibacillus brevis: dimer (2 * 35000, SDS-PAGE) [Rostgaard Jensen 1987]; ALDC is a metalloprotein with a two domain alpha/beta tertiary structure. The N-terminal domain comprises a 7-stranded mixed beta-sheet that extends into the equivalent beta-sheet of the 2-fold symmetry-related molecule generating a 14-stranded beta-sheet that spans the physiologically relevant dimeric assembly [Marlow 2013]
Molecular weight in Brevibacillus brevis: 35000 Da (2 * 35000, SDS-PAGE) [Rostgaard Jensen 1987]; 70000 Da (gel filtration) [Rostgaard Jensen 1987]
pH optimum in Brevibacillus brevis: 6 [Rostgaard Jensen 1987]; 4 [Pedersen 1995]; 6 (assay at) [Marlow 2013]
pH range in Brevibacillus brevis: 5.5-6.5 (most active between pH 5.5 and 6.5) [Rostgaard Jensen 1987]
Temperature optimum in Brevibacillus brevis: 13 °C [Pedersen 1995]
Temperature range in Brevibacillus brevis: 10-50 °C (activity doubles for every 10°C rise in temperature) [Rostgaard Jensen 1987]
pI in Brevibacillus brevis: 6 (around) [Najmudin 2003]
Thermal stability in Brevibacillus brevis: 40 °C (stable up to) [Rostgaard Jensen 1987]
Stability in Brevibacillus brevis: Triton X-100 stabilizes [Rostgaard Jensen 1987]
Crystal structure in Brevibacillus brevis: recombinant enzyme, expressed in Bacillus subtilis JA222, hanging drop vapour-diffusion method, X-ray structure [Najmudin 2003]; X-ray diffraction crystal structure determination and analysis by single wavelength anomalous dispersion method at 1.1 A resolution, ethane-1,2-diol is used as a cryoprotectant [Marlow 2013]
Cloning in Brevibacillus brevis: overexpression in Bacillus subtilis JA222 [Najmudin 2003]
Purification in Brevibacillus brevis: recombinant enzyme, expressed in Bacillus subtilis JA222 [Najmudin 2003]
Application in Brevibacillus brevis: nutrition (ADC has a practical application in brewing, used to speed maturation) [Najmudin 2003]; synthesis (production of acetoin, which is used in beer fermentation procedures, where diacetyl is produced as by-product and has to be eliminated) [Pedersen 1995]
Names used in Brevibacillus brevis: ADC [Najmudin 2003]; ALDC [Marlow 2013, Zhao 2016, Zhuang 2016]

Protein in Lactococcus lactis: subsp. diacetilactis [Goelling 1988]; subsp. cremoris [Godtfredsen 1983]; subsp. lactis [Goupil-Feuillerat 1997, Phalip 1994]; subsp. lactis, strain NCDO2118 [Goupil-Feuillerat 2000]; subsp. lactis biovar diacetylactis CNRZ 483 [Aymes 1999]; subsp. lactis biovar diacetylactis [Curic 1999]; studied in [Serebrennikov 2014, Guo 2015]
Natural substrates and products in Lactococcus lactis: 2-Hydroxy-2-methyl-3-oxobutanoate -> ? (enzyme is a key regulator of Val and Leu biosynthesis, by controlling the acetolactate flux by a shift to catabolism) [Goupil-Feuillerat 1997]; 2-Hydroxy-2-methyl-3-oxobutanoate -> ? (enzyme catalyzes the second step of the 2,3-butanediol pathway) [Goupil-Feuillerat 1997]; 2-Hydroxy-2-methyl-3-oxobutanoate -> ? (activation by Leu, Val and Ile) [Phalip 1994]; (S)-2-hydroxy-2-methyl-3-oxobutanoate -> (R)-acetoin + CO2 (catalyzes the second step of the acetoin pathway, catabolism of pyruvate, responsible for the regulation of the pool of alpha-acetolactate in the cell during branched-chain amino acids metabolism, mode of transcriptional and translational regulation of ALDC production) [Goupil-Feuillerat 2000]; (S)-2-hydroxy-2-methyl-3-oxobutanoate -> (R)-acetoin + CO2 (alpha-acetolactate metabolism) [Aymes 1999]; pyruvate metabolism [Curic 1999]; (2S)-2-hydroxy-2-methyl-3-oxobutanoate -> (3R)-3-hydroxybutan-2-one + CO2 [Serebrennikov 2014, Guo 2015]
Substrates and products in Lactococcus lactis: 2-Hydroxy-2-methyl-3-oxobutanoate -> (R)-3-Hydroxybutan-2-one + CO2 [Goelling 1988, Godtfredsen 1983, Goupil-Feuillerat 1997, Phalip 1994]; (S)-2-hydroxy-2-methyl-3-oxobutanoate -> (R)-acetoin + CO2 [Goupil-Feuillerat 2000, Aymes 1999, Curic 1999]
Metals and ions in Lactococcus lactis: Ba2+ (about 180% activity at 1 mM) [Guo 2015]; Ca2+ (about 170% activity at 1 mM) [Guo 2015]; Fe2+ (about 250% activity at 1 mM) [Guo 2015]; L-isoleucine (about 450% activity at 1 mM) [Guo 2015]; L-leucine (about 550% activity at 1 mM) [Guo 2015]; L-valine (about 430% activity at 1 mM) [Guo 2015]; Mg2+ (about 320% activity at 1 mM) [Guo 2015]; Zn2+ (about 300% activity at 1 mM) [Guo 2015]
Activators (+) in Lactococcus lactis: leucine (activates allosterically) [Goupil-Feuillerat 2000]
Inhibitors (-) in Lactococcus lactis: EDTA (2 mM Mn2+ restores 82% of the activity, 2 mM Zn2+ restores 69% of the initial activity) [Phalip 1994]; Cu2+ [Guo 2015]
KM in Lactococcus lactis: 10 mM for 2-Hydroxy-2-methyl-3-oxobutanoate (in presence of Leu) [Phalip 1994]; 75 mM for 2-Hydroxy-2-methyl-3-oxobutanoate (in absence of Leu) [Phalip 1994]
Specific activity in Lactococcus lactis: 454.3 µmol/min/mg [Phalip 1994]
Variants in Lactococcus lactis: alpha-acetolactate decarboxylase-negative mutant 483 MI with similar growth and acidification characteristics as the parental strain CNRZ 483, the mutant accumulates alpha-acetolactate, which spontaneously degrades to acetoin and diacetyl [Aymes 1999]; enzyme deficiency in a mutant strain has no effect on its specific growth rate, the mutant accumulates alpha-acetolactate, which results in an increased diacetyl formation compared to wild-type strain [Curic 1999]
Subunits in Lactococcus lactis: hexamer (6 * 26500, SDS-PAGE) [Phalip 1994]; monomer (1 * 73100, SDS-PAGE) [Guo 2015]
Molecular weight in Lactococcus lactis: 26500 Da (6 * 26500, SDS-PAGE) [Phalip 1994]; 150000 Da (gel filtration) [Phalip 1994]
pH optimum in Lactococcus lactis: 6 [Phalip 1994]; 6.5 [Guo 2015]
pH range in Lactococcus lactis: 5.4-6.9 (75% of maximal activity at pH 5.4 and at pH 6.9) [Phalip 1994]
Temperature optimum in Lactococcus lactis: 40 °C [Guo 2015]
Stability in Lactococcus lactis: very unstable, especially when diluted, at 0.05 mg/ml the activity is totally lost within 24 h at 4°C. Addition of bovine serum albumin, 5 mg/ml, allows the preservation of the activity for at least 2 weeks [Phalip 1994]
Cloning in Lactococcus lactis: expression in Escherichia coli [Goelling 1988]; overexpression in Escherichia coli [Phalip 1994]; aldB gene, gene regulation, organization of the leu-ilv-ald operon [Goupil-Feuillerat 2000]; expressed in Lactococcus lactis subsp. lactis bv. diacetylactis strain B2103/74 [Serebrennikov 2014]
Purification in Lactococcus lactis: ammonium sulfate precipitation, Sephacryl S-300 gel filtration, and Sephacryl S-200 gel filtration [Guo 2015]
Names used in Lactococcus lactis: ALDC [Goupil-Feuillerat 2000, Serebrennikov 2014, Guo 2015]; alpha-Acetolactate decarboxylase [Serebrennikov 2014, Guo 2015]

Protein in Bacillus subtilis: studied in [Godtfredsen 1983, Goupil-Feuillerat 1997, Ji 2018]; gene alsD [Marlow 2013]; alsD (Q04777) [Shen 2016]
Natural substrates and products in Bacillus subtilis: (2S)-2-hydroxy-2-methyl-3-oxobutanoate -> (3R)-3-hydroxybutan-2-one + CO2 [Marlow 2013, Shen 2016]; the enzyme isomerizes (S)-2-acetohydroxybutyrate to (R)-3-hydroxypentan-2-one [Marlow 2013]; (2R)-2-hydroxy-2-methyl-3-oxobutanoate -> (3R)-3-hydroxybutan-2-one + CO2 [Ji 2018]; (2S)-2-hydroxy-2-methyl-3-oxobutanoate -> (3R)-3-hydroxybutan-2-one + CO2 (best substrate) [Ji 2018]
Substrates and products in Bacillus subtilis: 2-Hydroxy-2-methyl-3-oxobutanoate -> (R)-3-Hydroxybutan-2-one + CO2 [Godtfredsen 1983, Goupil-Feuillerat 1997]; DL-2-hydroxy-2-methyl-3-oxobutanoate -> (3R)-3-hydroxybutan-2-one + CO2 [Ji 2018]
Metals and ions in Bacillus subtilis: Ba2+ (about 110% activity at 1 mM) [Ji 2018]; Ca2+ (about 160% activity at 1 mM) [Ji 2018]; Mg2+ (about 120% activity at 1 mM) [Ji 2018]; Zn2+ (the enzyme contains a zinc ion and shows about 130% activity at 1 mM) [Ji 2018]
Inhibitors (-) in Bacillus subtilis: Cu2+ (about 20% residual activity at 1 mM) [Ji 2018]; Fe2+ (about 60% residual activity at 1 mM) [Ji 2018]; Mn2+ (about 70% residual activity at 1 mM) [Ji 2018]
KM in Bacillus subtilis: 21 mM for DL-2-hydroxy-2-methyl-3-oxobutanoate (at pH 6.0 and 30°C) [Ji 2018]
kcat in Bacillus subtilis: 2.2 s-1 for DL-2-hydroxy-2-methyl-3-oxobutanoate (at pH 6.0 and 30°C) [Ji 2018]
Variants in Bacillus subtilis: E251A (site-directed mutagenesis, the mutant shows highly reduced activity) [Marlow 2013]; E251Q (site-directed mutagenesis, the mutant shows highly reduced activity) [Marlow 2013]; E62A (site-directed mutagenesis, the mutant shows highly reduced activity) [Marlow 2013]; E62Q (site-directed mutagenesis, the mutant shows highly reduced activity) [Marlow 2013]; R142A (site-directed mutagenesis, the mutant shows highly reduced activity) [Marlow 2013]; R142K (site-directed mutagenesis, the mutant shows 60% reduced activity compared to the wild-type enzyme) [Marlow 2013]; T55A (site-directed mutagenesis, the mutant shows 2.5fold increased activity compared to the wild-type enzyme) [Marlow 2013]; T55S (site-directed mutagenesis, the mutant shows 2fold increased activity compared to the wild-type enzyme) [Marlow 2013]
Subunits in Bacillus subtilis: x * 28799, calculated from amino acid sequence [Ji 2018]; x * 28983, MALDI-TOF mass spectrometry [Ji 2018]
pH optimum in Bacillus subtilis: 5 [Ji 2018]
pH stability in Bacillus subtilis: 4.5-8.5 (the enzyme activityremains stable between pH 4.5 and 8.5) [Ji 2018]
Cloning in Bacillus subtilis: gene alsD, recombinant expression of wild-type and mutant enzymes [Marlow 2013]; expressed in Escherichia coli BL21(DE3) cells [Ji 2018]; expressed in Clostridium acetobutylicum strain B3 [Shen 2016]
Purification in Bacillus subtilis: HiTrap DEAE column chromatography and Superdex 200 gel filtration [Ji 2018]
Names used in Bacillus subtilis: ALDC [Marlow 2013, Ji 2018]; AlsD [Marlow 2013, Shen 2016]; alpha-Acetolactate decarboxylase [Shen 2016]

Protein in Leuconostoc lactis: studied in [Cogan 1981, O'Sullivan 2001]
Natural substrates and products in Leuconostoc lactis: 2-Hydroxy-2-methyl-3-oxobutanoate -> ? (enzyme is involved in acetoin production) [Cogan 1981]; citrate metabolism [O'Sullivan 2001]
Substrates and products in Leuconostoc lactis: 2-Hydroxy-2-methyl-3-oxobutanoate -> (R)-3-Hydroxybutan-2-one + CO2 [Cogan 1981]; (S)-2-hydroxy-2-methyl-3-oxobutanoate -> (R)-acetoin + CO2 [O'Sullivan 2001]; ALD does not catalyze the direct production of diacetyl from 2-acetolactate [O'Sullivan 2001]
Metals and ions in Leuconostoc lactis: activity is independent of metals [O'Sullivan 2001]
Activators (+) in Leuconostoc lactis: activity is independent of the branched chain amino acids leucine, valine or isoleucine [O'Sullivan 2001]
Inhibitors (-) in Leuconostoc lactis: 2-phosphoglyceric acid (alpha-acetolactate synthetase and alpha-acetolactate decarboxylase are measured together) [Cogan 1981]; 3-Phosphoglyceric acid (alpha-acetolactate synthetase and alpha-acetolactate decarboxylase are measured together) [Cogan 1981]; 6-phosphogluconic acid (alpha-acetolactate synthetase and alpha-acetolactate decarboxylase are measured together) [Cogan 1981]; ADP (alpha-acetolactate synthetase and alpha-acetolactate decarboxylase are measured together) [Cogan 1981]; ATP (alpha-acetolactate synthetase and alpha-acetolactate decarboxylase are measured together) [Cogan 1981]; dihydroxyacetone phosphate (alpha-acetolactate synthetase and alpha-acetolactate decarboxylase are measured together) [Cogan 1981]; fructose 1,6-diphosphate (alpha-acetolactate synthetase and alpha-acetolactate decarboxylase are measured together) [Cogan 1981]; phosphoenolpyruvate (alpha-acetolactate synthetase and alpha-acetolactate decarboxylase are measured together) [Cogan 1981]; not inhibited by EDTA [O'Sullivan 2001]
KM in Leuconostoc lactis: 1.3 mM for (S)-2-Hydroxy-2-methyl-3-oxobutanoate (pH 6) [O'Sullivan 2001]
kcat in Leuconostoc lactis: 0.7 s-1 for (S)-2-Hydroxy-2-methyl-3-oxobutanoate (pH 6) [O'Sullivan 2001]; 66.67 s-1 for (S)-2-Hydroxy-2-methyl-3-oxobutanoate (pH 6) [O'Sullivan 2001]
Subunits in Leuconostoc lactis: dimer (2 * 49000, SDS-PAGE) [O'Sullivan 2001]
Molecular weight in Leuconostoc lactis: 49000 Da (2 * 49000, SDS-PAGE) [O'Sullivan 2001]; 100000 Da (approximately, gel filtration) [O'Sullivan 2001]
pH optimum in Leuconostoc lactis: 5.4 (alpha-acetolactate synthetase and alpha-acetolactate decarboxylase are measured together) [Cogan 1981]; 6 [O'Sullivan 2001]
pI in Leuconostoc lactis: 4.3-4.4 (Mono P chromatofocusing) [O'Sullivan 2001]
Thermal stability in Leuconostoc lactis: 60 °C (stable up to) [O'Sullivan 2001]
Storage in Leuconostoc lactis: -70°C, purified, aliquoted ALD, 30% (v/v) glycerol, 3 weeks, stable [O'Sullivan 2001]
Purification in Leuconostoc lactis: 5333fold [O'Sullivan 2001]
Names used in Leuconostoc lactis: ALD [O'Sullivan 2001]

Protein in Klebsiella aerogenes: studied in [Sone 1987a, Sone 1988, Crout 1984, Stormer 1975, Loken 1970, Oshiro 1989, Sone 1987b, Fujii 1990, Zhao 2009]; 1 strain generates the enzyme and 1 strain does not [Godtfredsen 1983]
Reaction and mechanism in Klebsiella aerogenes: (2S)-2-hydroxy-2-methyl-3-oxobutanoate = (3R)-3-hydroxybutan-2-one + CO2 (the carboxy group of alpha-acetolactate is replaced regiospecifically by hydrogen. This process takes place with overall inversion of configuration) [Crout 1984]
Substrates and products in Klebsiella aerogenes: 2-Hydroxy-2-methyl-3-oxobutanoate -> (R)-3-Hydroxybutan-2-one + CO2 [Sone 1987a, Sone 1988, Crout 1984, Godtfredsen 1983, Stormer 1975, Loken 1970, Oshiro 1989, Sone 1987b, Fujii 1990]; 2-Hydroxy-2-ethyl-3-oxobutanoate -> 3-Hydroxypentan-2-one + CO2 [Stormer 1975, Loken 1970]; (S)-2-hydroxy-2-methyl-3-oxobutanoate -> (R)-acetoin + CO2 [Zhao 2009]
Inhibitors (-) in Klebsiella aerogenes: Ba2+ [Loken 1970]; Ca2+ [Loken 1970]; Fe2+ [Loken 1970, Oshiro 1989]; Mn2+ [Loken 1970]; Sn2+ [Loken 1970]; Zn2+ [Loken 1970]
KM in Klebsiella aerogenes: 3.4 mM for 2-Hydroxy-2-methyl-3-oxobutanoate [Stormer 1975, Loken 1970]; 10 mM for 2-hydroxy-2-ethyl-3-oxobutanoate [Stormer 1975, Loken 1970]
Variants in Klebsiella aerogenes: decrease in the activity of Ald is a consequence of diacetyl accumulation in mutant UV-3 [Zhao 2009]
Molecular weight in Klebsiella aerogenes: 73000 Da (high speed equilibrium centrifugation, disc gel electrophoresis) [Stormer 1975]
pH optimum in Klebsiella aerogenes: 6.2-6.4 [Stormer 1975, Loken 1970]
pH range in Klebsiella aerogenes: 5.6-7.2 (pH 5.6: about 60% of maximal activity, pH 7.2: about 45% of maximal activity) [Loken 1970]
Thermal stability in Klebsiella aerogenes: 20-50 °C (alpha-acetolactate decarboxylase activity decreases as temperatures increases from 20 to 50°C) [Zhao 2009]
Cloning in Klebsiella aerogenes: expression in Saccharomyces uvarum [Sone 1987a, Sone 1988]; expression in Escherichia coli [Sone 1987b]; expression in Saccharomyces carlsbergensis [Fujii 1990]; plasmid pIARL28 is a useful vector for gene transfer into a variety of industrial Saccharomyces strains to meet the requirements of commercial application [Fujii 1990]
Application in Klebsiella aerogenes: synthesis cloning and expression of the acetolactate decarboxylase gene of Enterobacter aerogenes in Saccharomaces uvarum is carried out to repress the diacetyl formation [Sone 1987a]; synthesis (cloning and expression of the acetolactate decarboxylase gene of Enterobacter aerogenes in Saccharomaces uvarum is carried out to repress the diacetyl formation) [Sone 1988, Fujii 1990]
Names used in Klebsiella aerogenes: ALD [Zhao 2009]; alpha-Acetolactate decarboxylase [Zhao 2009]

Protein in Exiguobacterium acetylicum: studied in [Oshiro 1989]
Substrates and products in Exiguobacterium acetylicum: 2-Hydroxy-2-methyl-3-oxobutanoate -> (R)-3-Hydroxybutan-2-one + CO2 [Oshiro 1989]
Metals and ions in Exiguobacterium acetylicum: Fe (contains 0.537 nmol of Fe per mg of protein) [Oshiro 1989]; Zn (contains 38.2 nmol of Zn per mg of protein) [Oshiro 1989]
Inhibitors (-) in Exiguobacterium acetylicum: 1,10-phenanthroline [Oshiro 1989]; 8-Quinolinol [Oshiro 1989]; Cu2+ [Oshiro 1989]; diethyldithiocarbamate [Oshiro 1989]; Fe2+ [Oshiro 1989]; Fe3+ [Oshiro 1989]; NEM (weak) [Oshiro 1989]; PCMB (weak) [Oshiro 1989]; Trinitrobenzenesulfonate (weak) [Oshiro 1989]
Subunits in Exiguobacterium acetylicum: dimer (2 * 31000, SDS-PAGE) [Oshiro 1989]
Molecular weight in Exiguobacterium acetylicum: 31000 Da (2 * 31000, SDS-PAGE) [Oshiro 1989]; 62000 Da (gel filtration) [Oshiro 1989]
pH optimum in Exiguobacterium acetylicum: 6 [Oshiro 1989]
pH range in Exiguobacterium acetylicum: 4-8 (pH 4.0: about 25% of maximal activity, pH 8.0: about 60% of maximal activity) [Oshiro 1989]
Temperature range in Exiguobacterium acetylicum: 20-50 °C (20°C: about 30% of maximal activity, 50°C: about 90% of maximal activity) [Oshiro 1989]
pH stability in Exiguobacterium acetylicum: 5-8 (30 min at 37°C: complete loss of activity at pH 4, about 60% loss of activity at pH 5, completely stable at pH 7, about 20% loss of activity at pH 8, complete loss of activity at pH 9) [Oshiro 1989]
Thermal stability in Exiguobacterium acetylicum: 60 °C (rapid loss of activity above) [Oshiro 1989]

Protein in Lacticaseibacillus casei: strain DSM 2547 [Rasmussen 1985]; studied in [Godtfredsen 1984, Godtfredsen 1983]
Substrates and products in Lacticaseibacillus casei: 2-Hydroxy-2-methyl-3-oxobutanoate -> (R)-3-Hydroxybutan-2-one + CO2 [Rasmussen 1985, Godtfredsen 1984, Godtfredsen 1983]
Inhibitors (-) in Lacticaseibacillus casei: 1,10-phenanthroline (partial reactivation by Zn2+) [Rasmussen 1985]; Cu2+ [Rasmussen 1985]; p-hydroxymercuribenzoate [Rasmussen 1985]
KM in Lacticaseibacillus casei: 4.8 mM for 2-Hydroxy-2-methyl-3-oxobutanoate [Rasmussen 1985]
kcat in Lacticaseibacillus casei: 5.57 s-1 for 2-Hydroxy-2-methyl-3-oxobutanoate [Rasmussen 1985]
Subunits in Lacticaseibacillus casei: dimer (2 * 27500, SDS-PAGE) [Rasmussen 1985]
Molecular weight in Lacticaseibacillus casei: 27500 Da (2 * 27500, SDS-PAGE) [Rasmussen 1985]; 48000 Da (gel filtration) [Rasmussen 1985]
pH optimum in Lacticaseibacillus casei: 4.5-5 [Rasmussen 1985]; 5-5.5 [Godtfredsen 1984]
pH range in Lacticaseibacillus casei: 4-7 (pH 4.0: about 70% of maximal activity, pH 7.0: about 15% of maximal activity) [Rasmussen 1985]; 4.7-6.5 (pH 4.7: about 20% of maximal activity, pH 6.5: about 25% of maximal activity) [Godtfredsen 1984]
Temperature optimum in Lacticaseibacillus casei: 40 °C [Rasmussen 1985, Godtfredsen 1984]
Temperature range in Lacticaseibacillus casei: 10-50 °C (10°C: about 45% of maximal activity, 50°C: about 65% of maximal activity) [Godtfredsen 1984]
pH stability in Lacticaseibacillus casei: 4-9 (unstable below pH 4 and above pH 9) [Rasmussen 1985]
Thermal stability in Lacticaseibacillus casei: 37 °C (pH 5, half-life: 15 min. Bovine serum albumin, 1 mg/ml, increases half-life to 4.5 h) [Rasmussen 1985]

References:
[Sone 1987a] Sone, H.; Kondo, K.; Fujii, T.; Shimuzu, F.; Tanaka, J.; Inoue, T. Fermentation properties of brewer's yeast having alpha-acetolactate decarboxylase gene (1987), Proc. Congr. Eur. Brew. Conv., 21, 545-552.
[Rostgaard Jensen 1987] Rostgaard Jensen, B.; Svendsen, I.; Ottesen, M. Isolation and characterization of an alpha-acetolactate decarboxylase useful for accelerated beer maturation (1987), Proc. Congr. Eur. Brew. Conv., 21, 393-400.
[Goelling 1988] Goelling, D.; Stahl, U. Cloning and expression of an alpha-acetolactate decarboxylase gene from Streptococcus lactis subsp. diacetylactis in Escherichia coli (1988), Appl. Environ. Microbiol., 54, 1889-1891.
[Sone 1988] Sone, H.; Fujii, T.; Kondo, K.; Shimizu, F.; Tanaka, J.I.; Inoue, T. Nucleotide sequence and expression of the Enterobacter aerogenes alpha-acetolactate decarboxylase gene in brewer's yeast (1988), Appl. Environ. Microbiol., 54, 38-42.
[Rasmussen 1985] Rasmussen, A.M.; Gibson, R.M.M.; Godtfredsen, S.E.; Ottesen, M. Purification of alpha-acetolactate decarboxylase from Lactobacillus casei DSM 2547 (1985), Carlsberg Res. Commun., 50, 73-82.
[Crout 1984] Crout, D.H.G.; Littlechild, J.; Mitchell, M.B.; Morrey, S.M. Stereochemistry of the decarboxylation of alpha-acetolactate (2-hydroxy-2-methyl-3-oxobutanoate) by the acetolactate decarboxylase of Klebsiella aerogenes (1984), J. Chem. Soc. Perkin Trans. I, 1984, 2271-2276.
[Godtfredsen 1984] Godtfredsen, S.E.; Rasmussen, A.M.; Ottesen, M.; Rafn, P.; Peitersen, N. Occurence of alpha-acetolactate decarboxylases among lactic acid bacteria and their utilization for maturation of beer (1984), Appl. Microbiol. Biotechnol., 20, 23-28.
[Godtfredsen 1983] Godtfredsen, S.E.; Lorck, H.; Sigsgaard, P. On the occurrence of alpha-acetolactate decarboxylases among microorganisms (1983), Carlsberg Res. Commun., 48, 239-247.
[Cogan 1981] Cogan, T.M.; O'Dowd, M.; Mellerick, D. Effects of pH and sugar on acetoin production from citrate by Leuconostoc lactis (1981), Appl. Environ. Microbiol., 41, 1-8.
[Stormer 1975] Stormer, F.C. 2,3-Butanediol biosynthesis system in Aerobacter aerogenes (1975), Methods Enzymol., 41B, 518-533.
[Loken 1970] Loken, J.P.; Stormer, F.C. Acetolactate decarboxylase from Aerobacter aerogenes (1970), Eur. J. Biochem., 14, 133-137.
[Oshiro 1989] Oshiro, T.; Aisaka, K.; Uwajima, T. Purification and characterization of alpha-acetolactate decarboxylase from Brevibacterium acetylicum (1989), Agric. Biol. Chem., 53, 1913-1918.
[Goupil-Feuillerat 1997] Goupil-Feuillerat, N.; Cocaign-Bousquet, M.; Godon, J.J.; Ehrlich, S.D.; Renault, P. Dual role of alpha-acetolactate decarboxylase in Lactococcus lactis subsp. lactis (1997), J. Bacteriol., 179, 6285-6293.
[Sone 1987b] Sone, H.; Fujii, T.; Kondo, K.; Tanaka, J. Molecular cloning of the gene encoding alpha-acetolactate decarboxylase from Enterobacter aerogenes (1987), J. Biotechnol., 5, 87-91.
[Phalip 1994] Phalip, V.; Monnet, C.; Schmitt, P.; Renault, P.; Godon, J.J.; Divies, C. Purification and properties of the alpha-acetolactate decarboxylase from Lactococcus lactis subsp. lactis NCDO 2118 (1994), FEBS Lett., 351, 95-99.
[Fujii 1990] Fujii, T.; Kondo, K.; Shimizu, F.; Sone, H.; Tanaka, J.I.; Inoue, T. Application of a ribosomal DNA integration vector in the construction of a brewer's yeast having alpha-acetolactate decarboxylase activity (1990), Appl. Environ. Microbiol., 56, 997-1003.
[Crout 1990] Crout, D.H.G.; Lee, E.R.; Rathbone, D.L. Absolute configuration of the product of the acetolactate synthase reaction by a novel method of analysis using acetolacate decarboxylase (1990), J. Chem. Soc. Perkin Trans. I, 1990, 1367-1369.
[Najmudin 2003] Najmudin, S.; Andersen, J.T.; Patkar, S.A.; Borchert, T.V.; Crout, D.H.G.; Fülöp, V. Purification, crystallization and preliminary X-ray crystallographic studies on acetolactate decarboxylase (2003), Acta Crystallogr. Sect. D, 59, 1073-1075.
[O'Sullivan 2001] O'Sullivan, S.M.; Condon, S.; Cogan, T.M.; Sheehan, D. Purification and characterisation of acetolactate decarboxylase from Leuconostoc lactis NCW1 (2001), FEMS Microbiol. Lett., 194, 245-249.
[Goupil-Feuillerat 2000] Goupil-Feuillerat, N.; Corthier, G.; Godon, J.J.; Ehrlich, S.D.; Renault, P. Transcriptional and translational regulation of alpha-acetolactate decarboxylase of Lactococcus lactis subsp. lactis (2000), J. Bacteriol., 182, 5399-5408.
[Aymes 1999] Aymes, F.; Monnet, C.; Corrieu, G. Effect of alpha-acetolactate decarboxylase inactivation on alpha-acetolactate and diacetyl production by Lactococcus lactis subsp. lactis biovar diacetylactis (1999), J. Biosci. Bioeng., 87, 87-92.
[Curic 1999] Curic, M.; de Richelieu, M.; Henriksen, C.M.; Jochumsen, K.V.; Villadsen, J.; Nilsson, D. Glucose/citrate cometabolism in Lactococcus lactis subsp. lactis biovar diacetylactis with impaired alpha-acetolactate decarboxylase (1999), Metab. Eng., 1, 291-298.
[Pedersen 1995] Pedersen, S.; Lange, N.K.; Nissen, A.M. Novel industrial enzyme applications (1995), Ann. N. Y. Acad. Sci., 750, 376-390.
[Zhao 2009] Zhao, L.; Bao, Y.; Wang, J.; Liu, B.; An, L. Optimization and mechanism of diacetyl accumulation by Enterobacter aerogenes mutant UV-3 (2009), World J. Microbiol. Biotechnol., 25, 57-64.
[Marlow 2013] Marlow, V.A.; Rea, D.; Najmudin, S.; Wills, M.; Fueloep, V. Structure and mechanism of acetolactate decarboxylase (2013), ACS Chem. Biol., 8, 2339-2344.
[Serebrennikov 2014] Serebrennikov, V.; Kotova, L.; Glazunov, A. alpha-Acetolactate overexpression from glucose in the diacetyl producer Lactococcus lactis ssp. lactis bv. diacetylactis B2103, a natural mutant lacking alpha-acetolactate decarboxylase (2014), Appl. Biochem. Microbiol., 50, 689-700 .
[Ji 2018] Ji, F.; Li, M.; Feng, Y.; Wu, S.; Wang, T.; Pu, Z.; Wang, J.; Yang, Y.; Xue, S.; Bao, Y. Structural and enzymatic characterization of acetolactate decarboxylase from Bacillus subtilis (2018), Appl. Microbiol. Biotechnol., 102, 6479-6491 .
[Shen 2016] Shen, X.; Liu, D.; Liu, J.; Wang, Y.; Xu, J.; Yang, Z.; Guo, T.; Niu, H.; Ying, H. Enhanced production of butanol and acetoin by heterologous expression of an acetolactate decarboxylase in Clostridium acetobutylicum (2016), Biores. Technol., 216, 601-606 .
[Guo 2015] Guo, Y.; Pan, D.; Ding, H.; Wu, Z.; Sun, Y.; Zeng, X. Purification and characterization of alpha-acetolactate decarboxylase (ALDC) from newly isolated Lactococcus lactis DX (2015), J. Sci. Food Agric., 95, 1655-1661 .
[Zhao 2016] Zhao, C.; Su, H.; Liu, Y. Catalytic mechanism of acetolactate decarboxylase from Brevibacillus brevis towards both enantiomers of alpha-acetolactate (2016), RSC Adv., 6, 80621-80629 .
[Zhuang 2016] Zhuang, C.; Zheng, Q. QM/MM calculations and MD simulations of acetolactate decarboxylase to reveal substrate R/S-acetolactate binding mode and stereoselective catalytic mechansim (2016), RSC Adv., 6, 91852-91859 .